Reaction: urea + 4-Amino-3-nitrobenzoic acid = 4-Guanidino-3-nitrobenzoic acid + H2O
Mass and charge balanced.
Compounds:
- urea (MNXM117; chebi:16199), CH4N2O, charge 0, SMILES [H]N([H])C(=O)N([H])[H]
- 4-Amino-3-nitrobenzoic acid (MNXM166311; sabiorkM:23371), C7H6N2O4, charge 0, SMILES NC1=C([N+](=O)[O-])C=C(C(=O)O)C=C1
- 4-Guanidino-3-nitrobenzoic acid (MNXM166370; sabiorkM:23384), C8H8N4O4, charge 0, SMILES N=C(N)NC1=C([N+](=O)[O-])C=C(C(=O)O)C=C1
- H2O (WATER; mnx:WATER), H2O, charge 0, SMILES [H]O[H]

The same reaction in each source database:
- SABIO-RK: H2O + 4-Guanidino-3-nitrobenzoic acid = Urea + 4-Amino-3-nitrobenzoic acid

Names: arginase
EC numbers: 3.5.3.1 (arginase)
Source identifiers: SABIO-RK 9587
MetaNetX MNXR133823
